pectin degradation locus of Xanthomonas campestris pv. campestris (PUL0363)
============================================================

Experimentally studied polysaccharide utilization locus (dbCAN-PUL).
Substrate: pectin
Direction: degradation
Organism: Xanthomonas campestris pv. campestris
Genome: AE008922.1, 150292-155526
Loci: XCC0120-XCC0122
Evidence: enzyme activity assay
PMID: 17311090
CAZyme families: CE8,PL10_1
Paper: Plant carbohydrate scavenging through tonB-dependent receptors: a feature shared by phytopathogenic and aquatic bacteria. 17311090, PLoS One. 2007 Feb 21;2(2):e224. doi: 10.1371/journal.pone.0000224.

TonB-dependent receptors (TBDRs) are outer membrane proteins mainly known for the active transport of iron siderophore complexes in Gram-negative bacteria. Analysis of the genome of the phytopathogenic bacterium Xanthomonas campestris pv. campestris (Xcc), predicts 72 TBDRs. Such an overrepresentation is common in Xanthomonas species but is limited to only a small number of bacteria. Here, we show that one Xcc TBDR transports sucrose with a very high affinity, suggesting that it might be a sucrose scavenger. This TBDR acts with an inner membrane transporter, an amylosucrase and a regulator to utilize sucrose, thus defining a new type of carbohydrate utilization locus, named CUT locus, involving a TBDR for the transport of substrate across the outer membrane. This sucrose CUT locus is required for full pathogenicity on Arabidopsis, showing its importance for the adaptation to host plants. A systematic analysis of Xcc TBDR genes and a genome context survey suggested that several Xcc TBDRs belong to other CUT loci involved in the utilization of various plant carbohydrates. Interestingly, several Xcc TBDRs and CUT loci are conserved in aquatic bacteria such as Caulobacter crescentus, Colwellia psychrerythraea, Saccharophagus degradans, Shewanella spp., Sphingomonas spp. or Pseudoalteromonas spp., which share the ability to degrade a wide variety of complex carbohydrates and display TBDR overrepresentation. We therefore propose that TBDR overrepresentation and the presence of CUT loci designate the ability to scavenge carbohydrates. Thus CUT loci, which seem to participate to the adaptation of phytopathogenic bacteria to their host plants, might also play a very important role in the biogeochemical cycling of plant-derived nutrients in marine environments. Moreover, the TBDRs and CUT loci identified in this study are clearly different from those characterized in the human gut symbiont Bacteroides thetaiotaomicron, which allow glycan foraging, suggesting a convergent evolution of TBDRs in Proteobacteria and Bacteroidetes.

Genes in order:

XCC0120 (iroN), 1-3201 (+): transporter, TC 1.B.14.12.2
XCC0121, 3215-4192 (+): CAZyme, CE8
XCC0122, 4192-5235 (+): CAZyme, PL10_1